3-oxo-24-ethyl-cholest-4-ene (cpd24046) in ModelSEED biochemistry

formula C29H48O, charge 0, mass 412.0; SMILES CC[C@H](CC[C@@H](C)[C@H]1CC[C@H]2[C@@H]3CC=C4CC(=O)CC[C@]4(C)[C@H]3CC[C@]12C)C(C)C; InChIKey KYOFIJXMVNQYFC-XJZKHKOHSA-N

MetaCyc CPD-13794

Formed in:
- 3-oxo-24-ethyl-cholest-5-ene <=> 3-oxo-24-ethyl-cholest-4-ene (rxn23185, EC 5.3.3.1)
Consumed in:
- NADH + O2 + H+ + 3-oxo-24-ethyl-cholest-4-ene => H2O + NAD + 3-oxo-24-ethyl-26-hydroxy-cholest-4-ene (rxn23183, EC 1.14.13.-)